 uroporphyrin III C-methyltransferase [multifunctional] (Siroheme synthase, cysG, UniProt P0AEA8)

Organism: Escherichia coli K-12
EC: 2.1.1.107; 1.3.1.76; 4.99.1.4

Reactions catalysed
Uroporphyrinogen III + S-Adenosylmethionine => Hydrogen Ion + S-Adenosylhomocysteine + Precorrin-1
Precorrin-1 + S-Adenosylmethionine => Precorrin-2 + S-Adenosylhomocysteine
Precorrin-2 + NAD => NADH + Hydrogen Ion + Sirohydrochlorin
Sirohydrochlorin + Fe2+ => 2 Hydrogen Ion + Siroheme
Precorrin 2 + NAD <=> Sirohydrochlorin + NADH + 2 Hydrogen Ion

Function
Involved in methyltransferase activity. Multifunctional enzyme that catalyzes the SAM-dependent methylation of uroporphyrinogen III at position C-2 and C-7 to form precorrin-2 and then position C-12 or C-18 to form trimethylpyrrocorphin 2. It also catalyzes the conversion of precorrin-2 into siroheme. This reaction consists of the NAD- dependent oxidation of precorrin-2 into sirohydrochlorin and its subsequent ferrochelation into siroheme.